adenine and adenosine salvage III

Organism: Escherichia coli K-12 MG1655
Source: EcoCyc 27.1

Identifier: PWY-6609
Synonyms: adenosine nucleotides salvage III
Pathway class: Adenine and Adenosine Salvage
Linked pathways: adenine -> adenosine nucleotides degradation III -> adenine [out] + H+ [out] <=> adenine [in] + H+ [in]; IMP -> superpathway of guanosine nucleotides de novo biosynthesis II -> superpathway of adenosine nucleotides de novo biosynthesis II
Key reactions: ADENPHOSPHOR-RXN
Evidence: experimental

Summary:
General Background

Adenosine nucleotides can be synthesized either de novo, or by recycling of the free base adenine and the ribonucleoside adenosine. In the de novo route AMP is synthesized via IMP and adenylo-succinate, which is converted to AMP by the action of adenylosuccinate lyase (see superpathway of adenosine nucleotides de novo biosynthesis II). Note that adenine and adenosine are not produced via the de novo pathway.

However, the distinction between nucleoside degradation and recycling via salvage pathways is not always straightforward. Salvage pathways start with the nucleoside or free base forms and lead to the formation of the nucleotide forms. Degradation pathways usually start with the nucleotide form and end with compounds such as urate, that may lead to production of energy and provision of nitrogen and carbon.

Many organisms including E. coli can recycle adenosine nucleotides by a combination of degradation and salvage pathways. In E. coli the degradation pathways are responsible for the conversion of nucleotides (AMP) to nucleosides (adenosine) (see pathway adenosine nucleotides degradation II) and free bases (adenine) (see pathway adenosine nucleotides degradation III). In the former pathway, adenosine is further degraded to urate. Although radiolabeled carbon experiments have indicated the presence of a uricase activity that catalyzes the degradation of urate to S-allantoin, no such enzyme has been detected in E. coli [PMID 10986234]. Three variants of salvage pathways for adenosine and adenine found in E. coli are shown in this pathway, pathway adenine and adenosine salvage III and pathway adenine and adenosine salvage V.

Purine salvage pathways also ensure that E. coli mutants that are unable to synthesize the intermediate IMP by the de novo pathways can obtain any purine bases or purine nucleosides that are present in the growth medium.

About This Pathway

This pathway shares some steps with pathway adenosine nucleotides degradation II. It starts with adenine and ends with IMP, which is an intermediate in the biosynthesis of adenosine and guanosine nucleotides as shown in the pathway links. In contrast, the degradation pathway starts with the nucleotide form (AMP) and ends with urate (see above). The phosphorylases deoD and xapA constitute the major route for salvage of the purine moieties of both ribonucleotides and deoxyribonucleotides, which are subsequently converted to nucleotide form by phosphoribosyltransferase reactions.

As indicated in the links, exogenous adenine can be transported into the cell by the product of yieG (purP) (see adenine:H+ symporter), or it can enter via a low-affinity uptake process [PMID 8165228]. It may also be produced intracellularly by the action of AMP nucleosidase (see pathway adenosine nucleotides degradation III).

Review: Jensen, K.F., G. Dandanell, B. Hove-Jensen, and M. Willemoes (2008) "Nucleotides, Nucleosides and Nucleobases" EcoSal 3.6.2

Steps:
1. α-D-ribose-1-phosphate + adenine <=> adenosine + phosphate (EC 2.4.2.1; ADENPHOSPHOR-RXN)
   enzyme: adenosine phosphorylase, encoded by deoD (b4384); Km adenine 40 µM, adenosine 46 µM; evidence: experimental, PMID 6778874, 12937174, 235429
   enzyme: adenosine phosphorylase, encoded by yfiH (b2593); evidence: experimental, PMID 31978345
   enzyme: adenosine phosphorylase, encoded by ppnP (b0391); evidence: experimental, PMID 27941785
2. H+ + H2O + adenosine => ammonium + inosine (EC 3.5.4.4; ADENODEAMIN-RXN)
   enzyme: adenosine deaminase, encoded by add (b1623); inhibited by p-chloromercuribenzoate, coformycin; Km adenosine 75 µM; evidence: experimental, PMID 357905. Note: Non-substrates included guanosine, cytidine, and phosphate derivatives of adenosine [PMID 357905].
   enzyme: adenosine deaminase, encoded by yfiH (b2593); evidence: experimental, PMID 31978345
3. inosine + phosphate <=> α-D-ribose-1-phosphate + hypoxanthine (EC 2.4.2.1; INOPHOSPHOR-RXN)
   enzyme: inosine phosphorylase, encoded by ppnP (b0391); evidence: experimental, PMID 27941785
   enzyme: inosine phosphorylase, encoded by yfiH (b2593); evidence: experimental, PMID 31978345
   enzyme: inosine phosphorylase, encoded by deoD (b4384); inhibited by formycin A (competitive), N(6)-methylformycin A (competitive), formycin B (competitive); Km phosphate 120 µM, inosine 96 µM, hypoxanthine 26.6 µM; evidence: experimental, PMID 6778874, 3122852, 2494984, 12937174, 235429. Note: While the enzyme can catalyze the reaction in both directions, the physiological direction is that of phosphorolysis. The equilibrium constant of the reaction at 25 °C, defined as [inosine][H2PO4-] / [hypoxanthine][αRibfOPO3H-], is 46 [PMID 2494984].  The pH optimun for phosphorolysis is 7.5, while the pH optimum for the ribosyl transferase activity is 8.2 [PMID 235429].
   enzyme: inosine phosphorylase, encoded by xapA (b2407); inhibited by sulfate, Ni2+, Zn2+, Cu2+; Km deoxyribose-1-phosphate 58 µM, hypoxanthine 3.3 µM, inosine 963 µM, 2'-deoxyinosine 62 µM, α-D-ribose-1-phosphate 59 µM, phosphate 760 µM; evidence: experimental, PMID 3042752, 15808857, 5323535, 7007809. Note: Apparent activation energies in the phosphorolytic and synthetic direction are 11.5 Kcal/mol and 7.9 Kcal/mol respectively [PMID 3042752].  The enzyme can catalyze the reverse reaction, synthesis of inosine, in vitro [PMID 7007809, 3042752].
4. 5-phospho-α-D-ribose 1-diphosphate + hypoxanthine => diphosphate + IMP (EC 2.4.2.8; HYPOXANPRIBOSYLTRAN-RXN)
   enzyme: hypoxanthine phosphoribosyltransferase, encoded by gpt (b0238); cofactors: Mg2+; Km hypoxanthine 90.8 µM, hypoxanthine 182 µM, hypoxanthine 167 µM; kcat hypoxanthine 13.7 /s, hypoxanthine 54.8 /s; evidence: experimental, PMID 6305942, 3886014, 9100006, 23927482
   enzyme: hypoxanthine phosphoribosyltransferase, encoded by hpt (b0125); cofactors: Mg2+; inhibited by IMP (competitive), Ca2+, Zn2+, GMP, Ba2+, ppGpp, IMP, a 6-hydroxypurine nucleotide; Km 5-phospho-α-D-ribose 1-diphosphate 192 µM, hypoxanthine 12.5 µM; kcat 5-phospho-α-D-ribose 1-diphosphate 50 /s, hypoxanthine 59.9 /s; evidence: experimental, PMID 12070315, 692401, 23927482. Note: An initial report on purification of the enzyme found it to be membrane-associated, and substrate specificity appeared to be related to membrane localization [PMID 692401].

Genes (7): deoD, yfiH, ppnP, add, xapA, gpt, hpt
